putative chitinase
KEGG ortholog K03791

Functional classification
- KEGG Orthology (KO) > Not Included in Pathway or Brite > Poorly characterized > General function prediction only

Genes in model organisms
- Pseudomonas aeruginosa PAO1: PA0629

Cross-references
- COG: COG3179
- CAZy: GH19
